# Promethazine H1-Antihistamine Blood Vessel Constriction Action Pathway (SMP0174992, PW176679)

Organism: Homo sapiens
Category: Metabolite Pathway / Drug Action

## Description
Promethazine is an H1-antihistamine. H1-antihistamines interfere with the agonist action of histamine at the H1 receptor and are administered to attenuate inflammatory process in order to treat conditions such as allergic rhinitis, allergic conjunctivitis, and urticaria. H1-antihistamines act on H1 receptors in T-cells to inhibit the immune response, in blood vessels to constrict dilated blood vessels, and in smooth muscles of lungs and intestines to relax those muscles. Allergies causes blood vessel dilation which causes swelling (edema) and fluid leakage. Promethazine inhibits the H1 histamine receptor on blood vessel endothelial cells. This normally activates the Gq signalling cascade which activates phospholipase C which catalyzes the production of Inositol 1,4,5-trisphosphate (IP3) and Diacylglycerol (DAG). Because of the inhibition, IP3 doesn't activate the release of calcium from the sarcoplasmic reticulum, and DAG doesn't activate the release of calcium into the cytosol of the endothelial cell. This causes a low concentration of calcium in the cytosol, and it, therefore, cannot bind to calmodulin. Calcium bound calmodulin is required for the activation of the calmodulin-binding domain of nitric oxide synthase. The inhibition of nitric oxide synthesis prevents the activation of myosin light chain phosphatase. This causes an accumulation of myosin light chain-phosphate which causes the muscle to contract and the blood vessel to constrict, decreasing the swelling and fluid leakage from the blood vessels caused by allergens.

## Proteins
Protein kinase C alpha type (PRKCA, P17252); Histamine H1 receptor (HRH1, P35367); Nitric oxide synthase, endothelial (NOS3, P29474); Voltage-dependent P/Q-type calcium channel subunit alpha-1A (CACNA1A, O00555); Voltage-dependent L-type calcium channel subunit beta-1 (CACNB1, Q02641); Voltage-dependent calcium channel subunit alpha-2/delta-2 (CACNA2D2, Q9NY47); Inositol 1,4,5-trisphosphate receptor type 1 (ITPR1, Q14643); Myosin light chain 3 (MYL3, P08590); Calmodulin-1 (CALM1, P0DP23); Myosin light chain kinase, smooth muscle (MYLK, Q15746); Phospholipase; Calmodulin

## Genes in the diagram
GNAQ, PLCB1, PPP1CB

## Compounds and other labels in the diagram
Activation; Calcium; Citrulline; diacylglycerol; FAD; Flavin Mononucleotide; Histamine; Hydrogen Ion; Inhibition; Inositol 1,4,5-trisphosphate; L-Arginine; Magnesium; Manganese; NADP; NADPH; Nitric oxide; Oxygen; Phosphatidylinositol 4,5-bisphosphate; Promethazine; Protein; Tetrahydrobiopterin; Water

## References
PMID 22035879, PMID 7913608, PMID 2174351, PMID 11752352, PMID 2890562, PMID 6701456, PMID 6387510, PMID 4074605, PMID 6449094, PMID 29126136, PMID 6385987, PMID 7925473, PMID 12508121, PMID 3417683, PMID 3357795, PMID 2789520, PMID 11118617